hydratropic acid
Rattus norvegicus, Comparative Toxicogenomics Database, MeSH C013025

Interactions in context:
- UGT2B1 protein results in increased glucuronidation of hydratropic acid (PMID 8302279)
